Reaction: H2O + 2-Hydroxy-6-oxo-6-(4'-chlorophenyl)-hexa-2,4-dienoate <-> 2-Hydroxy-2,4-pentadienoate + 4-Chlorobenzoate (SABIO-RK)

Burkholderia cepacia: 2,6-dioxo-6-phenylhexa-3-enoate hydrolase (EC 3.7.1.8), bphD (Q2VLB9). Source: Identification of a Serine Hydrolase as a Key Determinant in the Microbial Degradation of Polychlorinated Biphenyls (PMID 10821847).
  H2O + 2-Hydroxy-6-oxo-6-(4'-chlorophenyl)-hexa-2,4-dienoate => 2-Hydroxy-2,4-pentadienoate + 4-Chlorobenzoate; recombinant; pH 7.5, 25 °C; Km(2-Hydroxy-6-oxo-6-(4'-chlorophenyl)-hexa-2,4-dienoate) 1.3e-07 ± 1e-08 M, kcat 3.13 ± 0.04 s^-1, kcat/Km(2-Hydroxy-6-oxo-6-(4'-chlorophenyl)-hexa-2,4-dienoate) 2.46e+07 ± 1.3e+06 M^-1 s^-1